5-methoxyindole-2-carboxylic acid
organism not stated, Comparative Toxicogenomics Database, MeSH C008400

5-methoxyindole-2-carboxylic acid results in decreased activity of protein:
- DLD (PMID 21551353)
